Pathway: protoheme biosynthesis
Organism: Serratia proteamaculans (strain 568)

Class: Porphyrin-containing compound metabolism

Sub-pathway: protoheme from protoporphyrin-IX
Step 1 of 1: Ferrochelatase, gene hemH (Spro_1143), UniProt A8GAV7, EC 4.98.1.1
  heme b + 2 H(+) = protoporphyrin IX + Fe(2+) [RHEA:22584]
  Location: Cytoplasm
  Evidence for the pathway: by sequence model
